Mepyramine
KEGG drug group DG00382

[Class]
  Anti-allergic agent
  DG01557  Histamine receptor antagonist
  DG01482  Histamine receptor H1 antagonist

[Members]
  D08183  Mepyramine (INN)
  D05660  Pyrilamine maleate (USP)
  D08184  Mepyramine theophyllineacetate

[Comment]
  ATC code: D04AA02 R06AC01
